trans-2,3-dehydroadipyl-coA (cpd28230) in ModelSEED biochemistry

formula C27H37N7O19P3S, charge -5, mass 893.0; SMILES CC(C)(COP(=O)([O-])OP(=O)([O-])OC[C@H]1O[C@@H](n2cnc3c(N)ncnc32)[C@H](O)[C@@H]1OP(=O)([O-])[O-])[C@@H](O)C(=O)NCCC(=O)NCCSC(=O)/C=C/CCC(=O)[O-]; InChIKey ZFXICKRXPZTFPB-KCQRSJHASA-I

Synonyms: (2E)-5-carboxy-2-pentenoyl-CoA; 2,3-didehydroadipyl-CoA; cis-2,3-didehydroadipyl-CoA

MetaCyc TRANS-23-DEHYDROADIPYL-COA

Formed in:
- 3,4-Didehydroadipyl-CoA <=> trans-2,3-dehydroadipyl-coA (rxn23788)
- Adipyl-CoA + ETF-Oxidized <=> ETF-Reduced + trans-2,3-dehydroadipyl-coA (rxn59405)
Consumed in:
- H2O + trans-2,3-dehydroadipyl-coA <=> (3S)-3-Hydroxyadipyl-CoA (rxn23789)
- Acetyl-CoA + trans-2,3-dehydroadipyl-coA <=> CoA + 3-Oxo-5,6-dehydrosuberyl-CoA (rxn42291, EC 2.3.1.223)
- FADH2 + trans-2,3-dehydroadipyl-coA => FAD + Adipyl-CoA (rxn57269)